Organism: Escherichia coli K-12 MG1655
Location: Cell inner membrane; Single-pass membrane protein (Probable)
General function: Involved in potassium-transporting ATPase activity
Specific function: One of the components of the high-affinity ATP-driven potassium transport (or KDP) system, which catalyzes the hydrolysis of ATP coupled with the exchange of hydrogen and potassium ions. The C subunit may be involved in assembly of the KDP complex

Reactions
ADP + Phosphate + 4 Hydrogen ion + Heme + Nickel(2+) + Iron chelate + Taurine + Molybdate + Magnesium + Fe3+ + Potassium + Polyamine + vitamin B12 + Sulfate + glycerol-3-phosphate + Phosphonate + D-Maltose <=> Adenosine triphosphate + 3 Hydrogen ion + Water (R00086; PMID 21988831)

Metabolites
Adenosine triphosphate; ADP; Hydrogen ion; Inorganic phosphate; Phosphate; Potassium; Water

Gene Ontology
Component: cell part; membrane
Function: cation transmembrane transporter activity; inorganic cation transmembrane transporter activity; ion transmembrane transporter activity; monovalent inorganic cation transmembrane transporter activity; potassium ion transmembrane transporter activity; potassium-transporting ATPase activity; substrate-specific transmembrane transporter activity; transmembrane transporter activity; transporter activity
Process: cation transport; establishment of localization; ion transport; monovalent inorganic cation transport; potassium ion transport; transport

References
PMID 9278503, PMID 16738553, PMID 6146979, PMID 8905232, PMID 1532388

Protein: Potassium-transporting ATPase C chain (kdpC, b0696, UniProt P03961); also called ATP phosphohydrolase [potassium-transporting] C chain, Potassium-binding and translocating subunit C, Potassium-translocating ATPase C chain